Type: chemical
Organism: Homo sapiens

Targets:
[this chemical] up-regulates the activity of HTR1A by chemical activation. PMID 9760039

Regulator: 1-(4-fluorophenyl)-4-[4-(5-fluoro-2-pyrimidinyl)-1-piperazinyl]-1-butanol
Identifier: CHEBI:91549